Causal activity model. Organism: Danio rerio.

1. activity of cdkn2aip [mutant phenotype: PMID 28417011]
   part of: positive regulation of canonical Wnt signaling pathway [PMID 28417011]

2. activity of cdkn2aip [mutant phenotype: PMID 28417011]
   part of: positive regulation of canonical Wnt signaling pathway [PMID 28417011]

3. activity of cdkn2aip [mutant phenotype: PMID 28417011]
   part of: positive regulation of canonical Wnt signaling pathway [PMID 28417011]

4. positive regulation of canonical Wnt signaling pathway
   positively regulates (+) fin regeneration [mutant phenotype: PMID 28417011]

5. positive regulation of canonical Wnt signaling pathway
   positively regulates (+) mesoderm development [mutant phenotype: PMID 28417011]

6. positive regulation of canonical Wnt signaling pathway
   positively regulates (+) definitive hemopoiesis [mutant phenotype: PMID 28417011]

Gene products: cdkn2aip

Model: ZDB-PUB-170419-3 CAF